Regulator: UBA3 (ubiquitin like modifier activating enzyme 3)
Species: Homo sapiens
Database: CollecTRI2
Regulator class: candidate transcription cofactor
Content: signed links from curated resources and from text mining of abstracts (ExTRI2); counts in brackets are statements of an increase or a decrease

Activated targets (6):
- CXCL2 (C-X-C motif chemokine ligand 2): ExTRI2; PMID 37656220
- NEDD8 (NEDD8 ubiquitin like modifier): ExTRI2 (2 up, 0 down); PMID 22821745, 16275320
- NFATC1 (nuclear factor of activated T cells 1): ExTRI2; PMID 36289618
- CCL2 (C-C motif chemokine ligand 2): ExTRI2; PMID 37656220
- IFNB1 (interferon beta 1): ExTRI2; PMID 27593482
- NAE1 (NEDD8 activating enzyme E1 subunit 1): ExTRI2; PMID 10722740

Repressed targets (5):
- CD274 (CD274 molecule): ExTRI2; PMID 38142436
- ESR1 (estrogen receptor 1): ExTRI2 (0 up, 2 down); PMID 12554766
- TP53 (tumor protein p53): ExTRI2 (0 up, 3 down); PMID 37668436, 35880551
- PTEN (phosphatase and tensin homolog): ExTRI2; PMID 37668436
- CDKN1A (cyclin dependent kinase inhibitor 1A): ExTRI2 (0 up, 2 down); PMID 37668436, 35880551

Targets with no sign in the literature, given a positive sign by the database's default rules (1):
- UBE2M (ubiquitin conjugating enzyme E2 M): ExTRI2; PMID 16275315
